Curated chemical-gene interactions, Comparative Toxicogenomics Database
Organism: Macaca fascicularis

Effects on cell and tissue processes:
- [AZD8848 results in increased activation of immune response] which results in increased secretion of the compound, in Lung (PMID 29122671)

Compound: Neopterin (MeSH D019798)
